# DAP3
Type: protein
Organism: Homo sapiens
Identifier: P51398
Protein name: Small ribosomal subunit protein mS29

Curated causal relations that act on it:
PRKCD (Protein kinase C delta type) up-regulates DAP3 by phosphorylation at Thr237 (ITRVRNAtDAVGIVL).
  Evidence (PMID 18227431; Homo sapiens): Dap3 is phosphorylated by protein kinase cdelta on thr237. Dap3 was originally identified as a pro-apoptotic protein. The mutation of the phosphorylation site thr237 to alanine reversed the cell death caused by the wild-type dap3